MNXR174871: ATP phosphohydrolase (disaccharide-importing)

Reaction: H(+) [side 1] + ADP [side 1] + stachyose [side 1] + phosphate [side 1] = ATP [side 1] + stachyose [side 2] + H2O [side 1]
Mass and charge balanced. Transport between compartments.
Compounds:
- H(+) (MNXM1; mnx:PROTON), H, charge 1, SMILES [H+]
- ADP (MNXM40333; chebi:456216), C10H12N5O10P2, charge -3, SMILES NC1=NC=NC2=C1N=CN2[C@@H]1O[C@H](COP(=O)([O-])OP(=O)([O-])[O-])[C@@H](O)[C@H]1O
- stachyose (MNXM729340; chebi:17164), C24H42O21, charge 0, SMILES OC[C@H]1O[C@H](OC[C@H]2O[C@H](OC[C@H]3O[C@H](O[C@]4(CO)O[C@H](CO)[C@@H](O)[C@@H]4O)[C@H](O)[C@@H](O)[C@@H]3O)[C@H](O)[C@@H](O)[C@H]2O)[C@H](O)[C@@H](O)[C@H]1O
- phosphate (MNXM9; chebi:43474), HO4P, charge -2, SMILES [H]OP(=O)([O-])[O-]
- ATP (MNXM3; chebi:30616), C10H12N5O13P3, charge -4, SMILES NC1=NC=NC2=C1N=CN2[C@@H]1O[C@H](COP(=O)([O-])OP(=O)([O-])OP(=O)([O-])[O-])[C@@H](O)[C@H]1O
- H2O (WATER; mnx:WATER), H2O, charge 0, SMILES [H]O[H]
EC numbers: 3.6.3.18 (Transferred entry: 7.5.2.2)

The same reaction in each source database:
- ModelSEED rxn18552 (ATP phosphohydrolase (disaccharide-importing); 3.6.3.18-RXN.ce.metaexp.CPD-170_CPD-170; oligosaccharide-transporting ATPase): H2O [inside] + ATP [inside] + Stachyose [outside] = ADP [inside] + Phosphate [inside] + H+ [inside] + Stachyose [inside]
- VMH STYSabc: Water [cytosol] + ATP [cytosol] + Stachyose [extracellular] => h [cytosol] + ADP [cytosol] + hydrogenphosphate [cytosol] + Stachyose [cytosol]
- VMH STYSabcpp: Water [cytosol] + ATP [cytosol] + Stachyose [periplasm] => h [cytosol] + ADP [cytosol] + hydrogenphosphate [cytosol] + Stachyose [cytosol]
